# FiuR (fiuR, PA0471); also called fiuR

Organism: Pseudomonas aeruginosa PAO1
Location: Periplasmic
General function: regulation of iron ion transport
Specific function: sigma factor antagonist activity